Histone deacetylase inhibition leads to Increase, Cell cycle disruption
Key event relationship 1715, AOP-Wiki
Upstream event: Histone deacetylase inhibition
Downstream event: Increase, Cell cycle disruption

Taxa (evidence): Homo sapiens (high), Mus musculus (moderate)
Life stages: Not Otherwise Specified (high)
Sex: Unspecific (high)

Part of:
- Histone deacetylase inhibition leading to testicular atrophy (AOP 212)

Description:
HDAC inhibition leads to cell cycle arrest including G1/S phase arrest [Falkenberg and Johnstone, 2014]. The HDAC inhibition-induced cell cycle arrest is mediated by transcriptional changes of the CDK inhibitors such as p21 [Falkenberg and Johnstone, 2014].

Biological plausibility:
The knockdown of HDACs may induce antitumor effects such as cell cycle arrest and inhibition of proliferation [Falkenberg and Johnstone, 2014]. In leukemia, an oncogenic fusion protein recruits a variety of proteins including HDACs to repress cell cycle inhibitors, which suggests that HDAC inhibition leads to cell cycle dysregulation [Falkenberg and Johnstone, 2014].

Empirical evidence:
- HDAC inhibition with SAHA, TSA, and MS-27-275 induced acetylation of histone H4, up-regulation of cyclin-dependent kinase inhibitor p21, and inhibition of proliferation in human bladder carcinoma cells [Glaser et al., 2003].
- Apicidin [cyclo(N-O-methyl-L-tryptophanyl-L-isoleucinyl-D-pipecolinyl-L-2-amino-8-oxodecanoyl)], a fungal metabolite HDI, inhibits proliferation of tumor cells via p21 induction [Han et al., 2000]. Apicidin induced hyperacetylation of histone H4, up-regulation of p21, and G0/G1 cell cycle arrest in HeLa cells [Han et al., 2000].
- Falkenberg and Johnstone (2014) nicely reviewed that HDAC inhibition leads to cell cycle arrest in which G1/S phase arrest occurs via up-regulation of p21.
- Loss of HDAC1 in mouse embryonic stem (ES) cells has demonstrated the acetylation of histones H3 and H4, up-regulation of cyclin-dependent kinase inhibitors p21WAF1/CIP1 and p27KIP1, and inhibition of proliferation [Lagger et al., 2002].
- G1/S transition blockade was observed in methoxyacetic acid (MAA)-treated prostate cancer cells [Parajuli et al., 2014].
- The change in the amounts of cells in the G1 phase and S phase of the cell cycle was detected in mouse HDAC1 knock-out fibroblast lines [Zupkovitz et al., 2010].
- MAA, an HDI, induced cell cycle arrest and up-regulation of p21 expression and inhibited prostate cancer cell growth [Parajuli et al., 2014].

Uncertainties and inconsistencies:
The involvement of p53/p63/p73 in up-regulation of p21 induced by HDAC inhibition is not fully elucidated, where time course of the p21 and p53/p63/p73 mRNA expression has demonstrated the cell-line specific differences in the responses in 4 human prostate cancer cell lines LNCaP, C4-2B, PC-3 and DU-145 [Parajuli et al., 2014].

Quantitative understanding:
MAA (20 mM) induced G1 cell cycle arrest upon the treatment for 24 hrs in LNCaP, C4-2B, PC-3, and DU-145 human prostate cancer cell lines [Parajuli et al., 2014]. Almost 80% of the cells were arrested in the G1 phase upon stimulation of MAA, whereas approximately 40 to 60 % of the cells were in the G1 phase without MAA treatment [Parajuli et al., 2014].

Time scale:
MAA (5 mM) induced p21 up-regulation in 12 to 72 hrs in LNCaP, C4-2B, PC-3, and DU-145 human prostate cancer cell lines [Parajuli et al., 2014].

Taxonomic applicability:
MAA induced G1 cell cycle arrest in human prostate cancer cells (Homo sapiens) [Parajuli et al., 2014].
Apicidin induced G1 cell cycle arrest in HeLa cells (Homo sapiens) [Han et al., 2000].
The change in the amounts of cells in the G1 phase and S phase of the cell cycle was detected in mouse HDAC1 knock-out fibroblast lines (Mus musculus) [Zupkovitz et al., 2010].
Loss of HDAC1 in mouse embryonic stem (ES) cells results in the acetylation of histones H3 and H4, up-regulation of cyclin-dependent kinase inhibitors p21WAF1/CIP1 and p27KIP1, and inhibition of proliferation (Mus musculus) [Lagger et al., 2002].

References:
Falkenberg, K.J. and Johnstone, R.W. (2014), "Histone deacetylases and their inhibitors in cancer, neurological disease and immune disorders", Nat Rev Drug Discov 13:673-691
Glaser, K.B. et al. (2003), "Gene expression profiling of multiple histone deacetylase (HDAC) inhibitors: defining a common gene set produced by HDAC inhibition in T24 and MDA carcinoma cell lines", Mol Cancer Ther 2:151-163
Han, J.W. et al. (2000), "Apicidin, a histone deacetylase inhibitor, inhibits proliferation of tumor cells via induction of p21WAF1/Cip1 and gelsolin", Cancer Res 60:6068-6074
Lagger, G. et al. (2002), "Essential function of histone deacetylase 1 in proliferation control and CDK inhibitor repression", EMBO J 21:2672-2681
Parajuli, K.R. et al. (2014), "Methoxyacetic acid suppresses prostate cancer cell growth by inducing growth arrest and apoptosis", Am J Clin Exp Urol 2:300-312
Zupkovitz, G. et al. (2010), "The cyclin-dependent kinase inhibitor p21 is a crucial target for histone deacetylase 1 as a regulator of cellular proliferation", Mol Cell Biol 30:1171-1181